Text mining of the figure suggests these Homo sapiens genes: TLR4, LRP6, CTNNB1, CXCL5, CXCR2, SMAD2, SMAD3

Caption: The mechanisms of exercise modulation of pulmonary fibrosis. Exercise ameliorates paraquat-induced pulmonary fibrosis by impeding the Wnt/β-catenin pathway, dampening inflammation, oxidative stress, and EMT. In bleomycin-induced pulmonary fibrosis, exercise alleviates fibrosis by enhancing endogenous hydrogen sulfide (H2S) synthesis, thereby inhibiting the LRP-6/β-catenin and TGF-β1 signaling pathways or reducing lung inflammation and EMT via the suppression of serotonin (5-HT) and Akt phosphorylation. Additionally, in silica-induced silicosis, exercise attenuates lung fibrosis by suppressing the TLR4-TNF-α and SRB-NLRP3 pathways and further inhibiting the IL-17A-CXCL5-CXCR2 inflammatory axis. SRB: scavenger receptor B; NLPR3: NOD-like receptor thermal protein domain associated protein 3; TLR4: Toll-like receptor 4; TNF-α: tumor necrosis factor; IL-17A: interleukin-17A; CXCL5: CXC motif chemokine ligand 5; CXCR2: Chemokine (C-X-C motif) Receptor 2; 5-HT: serotonin; AKT: protein kinase B; LRP-6: low-density lipoprotein receptor-related proteins; H2S: hydrogen sulfide; TGF-β1: transforming growth factor-β1; smad: small mother decapentaplegic protein. Created with Figdraw (www.figdraw.com), license ID: PYPIP737ba
Paper: Physical Exercise: A Promising Treatment Against Organ Fibrosis. Xiaojie Ma, et al. Int J Mol Sci. 2025 Jan;26(1). PMC11720236, F2
Pathway figure: Mechanisms of exercise modulation of pulmonary fibrosis
